Signed pathway graph from Reactome. Organism: Homo sapiens.

- ATP activates or gives rise to (+) ADP; FOXO1
- AKT1 activates or gives rise to (+) FOXO1
- FOXO1 activates or gives rise to (+) ADP; FOXO1

Genes (2): AKT1, FOXO1

Pathway: AKT-mediated inactivation of FOXO1A